A KEGG ortholog group

Pathways
  Spliceosome (map03040)

Functional classification
  KEGG Orthology (KO) > Brite Hierarchies > Protein families: genetic information processing > Spliceosome
  Spliceosome > Complex B > U4/U6.U5 tri-snRNP components > U4/U6.U5 tri-snRNP related factors

The ortholog described above: G patch domain and KOW motifs-containing protein
KEGG ortholog K13101
Symbol: GPKOW

Genes in model organisms
  Homo sapiens (human): GPKOW
  Mus musculus (house mouse): Gpkow
  Drosophila melanogaster (fruit fly): CG10324
  Caenorhabditis elegans (nematode): gkow-1
  Arabidopsis thaliana (thale cress): MOS2, AT4G25020
  Rattus norvegicus (rat): Gpkow
  Danio rerio (zebrafish): gpkow
  Oryza sativa japonica (Japanese rice): 4332277

References
  Aksaas AK et al. G-patch domain and KOW motifs-containing protein, GPKOW; a nuclear RNA-binding protein regulated by protein kinase A. J Mol Signal 6:10 (2011) doi:10.1186/1750-2187-6-10
  Zhang Y et al. MOS2, a protein containing G-patch and KOW motifs, is essential for innate immunity in Arabidopsis thaliana. Curr Biol 15:1936-42 (2005) doi:10.1016/j.cub.2005.09.038
